Text mining of the figure suggests these Homo sapiens genes: GLS, FASN, PKM

Caption: NO, in the presence of oxygen postranslationally modifies proteins via S-nitrosation. S-nitrosation can lead to either enhanced or repressed metabolic pathway activity. Excess NO inactivates antioxidant GSH, which leads to build up of ROS and subsequently induces HIF-1α. HIF-1α initiates a signaling cascade that regulates glycolytic enzymes such as HK, LDH and MCT. NO inhibits the electron transport chain activity and subsequently mitochondrial respiration by interacting with complex IV. NO enhances lipid metabolism by inhibiting ACO and upregulating FASN to redirect citrate into lipogenic acetyl-CoA. NO also affects TCA cycle fluxes by increasing GLS activity, which enhances glutamine utilization by the TCA cycle.ROS, Reactive oxygen species; GSH, glutathione; GSSG, reduced glutathione; HIF, hypoxia inducible factor; GLUT4, Glucose transporter type 2; HK, Hexokinase; ENO, Enolase; PKM, pyruvate kinase; LDH, Lactate dehydrogenase; MCT, Monocarboxylate transporters; GLS, glutaminase; GLUD, glutamate dehydrogenase; ACO: aconitase; SDH, succinate dehydrogenase; MDH, malate dehydrogenase
Paper: Nitric oxide - the forgotten child of tumor metabolism. Bahar Salimian Rizi, et al. Trends Cancer. ;3(9):659-672. PMC5679229, Figure 3
Pathway figure: Nitric oxide - the forgotten child of tumor metabolism
